A compound

Properties:
Formula: C9H10Cl2N4
Exact mass: 244.0283
Mol weight: 245.11

The compound described above: Apraclonidine
KEGG compound C07668

Comment:
Same as: D07461

Cross-references:
CAS: 66711-21-5
PubChem: 9870
ChEBI: 2788
NIKKAJI: J247.956G
